# Lesinidase alfa (USAN/INN)
KEGG drug D11199

Properties:
- Formula: C3660H5527N991O1018S20
- Exact mass: 80289.5598
- Mol weight: 80339.41
- Type: Peptide Enzyme replacement therapy product
- Sequence: DEAREAAAVR ALVARLLGPG PAADFSVSVE RALAAKPGLD TYSLGGGGAA RVRVRGSTGV AAAAGLHRYL RDFCGCHVAW SGSQLRLPRP LPAVPGELTE ATPNRYRYYQ NVCTQSYSFV WWDWARWERE IDWMALNGIN LALAWSGQEA IWQRVYLALG LTQAEINEFF TGPAFLAWGR MGNLHTWDGP LPPSWHIKQL YLQHRVLDQM RSFGMTPVLP AFAGHVPEAV TRVFPQVNVT KMGSWGHFNC SYSCSFLLAP EDPIFPIIGS LFLRELIKEF GTDHIYGADT FNEMQPPSSE PSYLAAATTA VYEAMTAVDT EAVWLLQGWL FQHQPQFWGP AQIRAVLGAV PRGRLLVLDL FAESQPVYTR TASFQGQPFI WCMLHNFGGN HGLFGALEAV NGGPEAARLF PNSTMVGTGM APEGISQNEV VYSLMAELGW RKDPVPDLAA WVTSFAARRY GVSHPDAGAA WRLLLRSVYN CSGEACRGHN RSPLVRRPSL QMNTSIWYNR SDVFEAWRLL LTSAPSLATS PAFRYDLLDL TRQAVQELVS LYYEEARSAY LSKELASLLR AGGVLAYELL PALDEVLASD SRFLLGSWLE QARAAAVSEA EADFYEQNSR YQLTLWGPEG NILDYANKQL AGLVANYYTP RWRLFLEALV DSVAQGIPFQ QHQFDKNVFQ LEQAFVLSKQ RYPSQPRGDT VDLAKKIFLK YYPRWVAGS (Disulfide bridge: 250-254, 481-486)

Efficacy:
- Lysosomal storage disease treatment, Enzyme replacement (alpha-N-acetylglucosaminidase)

Targets:
- NAGLU* [HSA_VAR:4669v1]

Classification:
- Target-based classification of drugs > Enzymes > Hydrolases (EC3) > Glycosidases > NAGLU* [HSA_VAR:4669v1]

Comment:
- Treatment of mucopolysaccharidosis IIIB

Cross-references:
- CAS: 1802497-18-2
- PubChem: 405226451
